DPEP1: pathway-derived functional interactions
Reactome functional interaction network. Organism: Homo sapiens.

DPEP1 is acted on by [expression control] CEBPB, HDAC2, JUNB, JUND, SIN3A.